Organism: Homo sapiens
Category: Metabolite Pathway / Drug Action

## Steps
1. Transport: Indapamide [Cytosol] => Indapamide [Extracellular Space]; transporter: Solute carrier family 22 member 6 (SLC22A6)
2. Transport: L-Cysteine [Extracellular Space] => L-Cysteine [Cytosol]; transporter: Neutral and basic amino acid transport protein rBAT/B(0,+)-type amino acid transporter 1 (SLC3A1, SLC7A9)
3. Transport: Organic Anion [Cytosol] => Organic Anion [Extracellular Space]; transporter: Solute carrier family 22 member 6 (SLC22A6)
4. Transport: Chloride ion [Cytosol] + Potassium [Cytosol] => Chloride ion [Extracellular Space] + Potassium [Extracellular Space]; transporter: Solute carrier family 12 member 6 (SLC12A6)
5. Transport: Sodium [Extracellular Space] + 2 Chloride ion [Extracellular Space] + Potassium [Extracellular Space] => 2 Chloride ion [Cytosol] + Potassium [Cytosol] + Sodium [Cytosol]; transporter: Solute carrier family 12 member 1 (SLC12A1)
6. Transport: Sodium [Extracellular Space] + Chloride ion [Extracellular Space] => Chloride ion [Cytosol] + Sodium [Cytosol]; transporter: Solute carrier family 12 member 3 (SLC12A3)
7. Transport: Chloride ion [Cytosol] => Chloride ion [Extracellular Space]; transporter: Chloride channel protein ClC-Ka (CLCNKA)
8. Transport: Imino acids [Extracellular Space] + Sodium [Extracellular Space] + Chloride ion [Extracellular Space] => Imino acids [Cytosol] + Chloride ion [Cytosol] + Sodium [Cytosol]; transporter: Sodium- and chloride-dependent transporter XTRP3 (SLC6A20)
9. Transport: 3 Sodium [Cytosol] + 2 Potassium [Extracellular Space] => 3 Sodium [Extracellular Space] + 2 Potassium [Cytosol]; transporter: Sodium/potassium ATPase (ATP1B2, ATP1A1, ATP1B1, FXYD2, ATP1A4, ATP1A2, ATP1B3, ATP1A3)
10. Transport: Organic Cation [Cytosol] => Organic Cation [Extracellular Space]; transporter: Solute carrier family 22 member 2 (SLC22A2)
11. Transport: Sodium [Extracellular Space] => Sodium [Cytosol]; transporter: Epithelial Sodium Channel (SCNN1G, SCNN1D, SCNN1B, SCNN1A)
12. Transport: Large Neutral Amino Acids [Cytosol] => Large Neutral Amino Acids [Extracellular Space]; transporter: SLC3A2/4F2hc Large neutral amino acids transporter small subunit 1 (SLC7A5, SLC3A2), SLC3A2/4F2hc Large neutral amino acids transporter small subunit 2 (SLC7A8, SLC3A2)
13. Transport: Sodium [Extracellular Space] + L-Amino acid [Extracellular Space] => L-Amino acid [Cytosol] + Sodium [Cytosol]; transporter: Excitatory amino acid transporter 3 (SLC1A1)
14. Transport: L-Amino acid [Cytosol] + Sodium [Cytosol] => Sodium [Extracellular Space] + L-Amino acid [Extracellular Space]; transporter: Sodium-coupled neutral amino acid transporter 4 (SLC38A4)
15. Transport: L-Amino acid [Cytosol] + Sodium [Cytosol] => Sodium [Extracellular Space] + L-Amino acid [Extracellular Space]; transporter: SLC3A2/4F2hc Y+L amino acid transporter 2 (SLC3A2, SLC7A6), SLC3A2/4F2hc Y+L amino acid transporter 1 (SLC7A7, SLC3A2)
16. Transport: Hydrogen carbonate [Extracellular Space] => Hydrogen carbonate [Cytosol]
17. Transport: Hydrogen carbonate [Cytosol] => Hydrogen carbonate [Extracellular Space]
18. Transport: Urea [Cytosol] => Urea [Extracellular Space]; transporter: Urea transporter 2 (SLC14A2)
19. Transport: Urea [Extracellular Space] => Urea [Cytosol]; transporter: Urea transporter 2 (SLC14A2)

## Regulation
Inhibition (-): Indapamide inhibition of Solute carrier family 12 member 3; Indapamide [Extracellular Space]; Solute carrier family 12 member 3 (SLC12A3) [Cell Membrane]

## Linked pathways
Indapamide inhibition of Solute carrier family 12 member 3; Transcription/Translation (SMP0000019) via Epithelial Sodium Channel, Sodium/potassium ATPase, Active Mineralocorticoid receptor (Homo sapiens)_Aldosterone

## Proteins
Sodium/potassium-transporting ATPase subunit alpha-3 (ATP1A3, P13637); Solute carrier family 22 member 2 (SLC22A2, O15244); ATPase, (Na+)/K+ transporting, beta 4 polypeptide (B7ZKV8); Chloride channel protein ClC-Ka (CLCNKA, P51800); Sodium/potassium-transporting ATPase subunit gamma (FXYD2, P54710); Large neutral amino acids transporter small subunit 2 (SLC7A8, Q9UHI5); Sodium/potassium-transporting ATPase subunit beta-3 (ATP1B3, P54709); Solute carrier family 12 member 6 (SLC12A6, Q9UHW9); Sodium- and chloride-dependent transporter XTRP3 (SLC6A20, Q9NP91); Solute carrier family 22 member 6 (SLC22A6, Q4U2R8); 4F2 cell-surface antigen heavy chain (SLC3A2, P08195); Y+L amino acid transporter 1 (SLC7A7, Q9UM01); Y+L amino acid transporter 2 (SLC7A6, Q92536); Sodium/potassium-transporting ATPase subunit beta-1 (ATP1B1, P05026); Amiloride-sensitive sodium channel subunit delta (SCNN1D, P51172); Solute carrier family 12 member 3 (SLC12A3, P55017); Amiloride-sensitive sodium channel subunit beta (SCNN1B, P51168); Sodium/potassium-transporting ATPase subunit beta-2 (ATP1B2, P14415); Excitatory amino acid transporter 3 (SLC1A1, P43005); Sodium/potassium-transporting ATPase subunit alpha-4 (ATP1A4, Q13733); Urea transporter 2 (SLC14A2, Q15849); Sodium/potassium-transporting ATPase subunit alpha-1 (ATP1A1, P05023); Sodium-coupled neutral amino acid transporter 4 (SLC38A4, Q969I6); Amiloride-sensitive sodium channel subunit alpha (SCNN1A, P37088); B(0,+)-type amino acid transporter 1 (SLC7A9, P82251); Neutral and basic amino acid transport protein rBAT (SLC3A1, Q07837); Large neutral amino acids transporter small subunit 1 (SLC7A5, Q01650); Mineralocorticoid receptor (NR3C2, P08235); Amiloride-sensitive sodium channel subunit gamma (SCNN1G, P51170); Sodium/potassium-transporting ATPase subunit alpha-2 (ATP1A2, P50993); Solute carrier family 12 member 1 (SLC12A1, Q13621)

## Metabolites
Aldosterone; Chloride ion; Hydrogen carbonate; Imino acids; Indapamide; L-Amino acid; L-Cysteine; Large Neutral Amino Acids; Organic Anion; Organic Cation; Potassium; Sodium; Urea

## Summary
Indapamide (also named as Noranat or Veroxil) is a thiazide-like diuretic drug that can be used to treat hypertension and decompensated heart failure. Indapamide can inhibit sodium-chloride symporter in distal convoluted tubule to prevent sodium reabsorption (5% of total sodium reabsorption), so that the osmotic gradient is decreased which lead to reduced water reabsorption or totally inhibition of water reabsorption in nephron. Sodium-chloride symporter (also known as solute carrier family 12 member 3) can translocate chloride and sodium from lumen to epithelial cell. Sodium-potassium ATPase can export sodium from cell to basolateral interstitium, which lead to increased osmolarity in interstitum for later water reabsorption.

## References
PMID 10653443, PMID 1092541, PMID 8812482, PMID 12112667, PMID 8528245, PMID 15644426, PMID 17502342, PMID 15914676, PMID 2430951, PMID 7536695, PMID 14702039, PMID 12953268, PMID 12539047, PMID 15174025

Pathway: Indapamide Action Pathway (SMP0000110, PW000336)